# ATRIP (ATR interacting protein)

Organism: Homo sapiens
Source: OmniPath curated transcription factor targets

Targets, with the resources that list them (1):
- TMEM37 (transmembrane protein 37): KEGG
